Pyruvate fermentation to lactate in Bacillus anthracis

Class: Fermentation

Sub-pathway: (S)-lactate from pyruvate
Step 1 of 1: L-lactate dehydrogenase 1, gene ldh1 (BA_1923), UniProt Q81RW4, EC 1.1.1.27
  (S)-lactate + NAD(+) = pyruvate + NADH + H(+) [RHEA:23444]
  Regulation: Allosterically activated by fructose 1,6-bisphosphate (FBP).
  Location: Cytoplasm
  Function: Catalyzes the conversion of lactate to pyruvate.
  Evidence for the pathway: by sequence model
Step 1 of 1: L-lactate dehydrogenase 2, gene ldh2 (BA_5125), UniProt Q81K80, EC 1.1.1.27
  (S)-lactate + NAD(+) = pyruvate + NADH + H(+) [RHEA:23444]
  Regulation: Allosterically activated by fructose 1,6-bisphosphate (FBP).
  Location: Cytoplasm
  Function: Catalyzes the conversion of lactate to pyruvate.
  Evidence for the pathway: by sequence model
Step 1 of 1: L-lactate dehydrogenase 3, gene ldh3 (BA_5240), UniProt Q81XJ7, EC 1.1.1.27
  (S)-lactate + NAD(+) = pyruvate + NADH + H(+) [RHEA:23444]
  Regulation: Allosterically activated by fructose 1,6-bisphosphate (FBP).
  Location: Cytoplasm
  Function: Catalyzes the conversion of lactate to pyruvate.
  Evidence for the pathway: by sequence model
